LPS lipid A biosynthesis in Desulforudis audaxviator (strain MP104C)

Class: Bacterial outer membrane biogenesis

Member: Bifunctional protein GlmU, gene glmU (Daud_0068), UniProt B1I194, EC 2.7.7.23, 2.3.1.157
  alpha-D-glucosamine 1-phosphate + acetyl-CoA = N-acetyl-alpha-D-glucosamine 1-phosphate + CoA + H(+) [RHEA:13725]
  N-acetyl-alpha-D-glucosamine 1-phosphate + UTP + H(+) = UDP-N-acetyl-alpha-D-glucosamine + diphosphate [RHEA:13509]
  Cofactors: Mg(2+)
  Location: Cytoplasm
  Evidence for the pathway: by sequence model
